Disease: Congenital myopathy
KEGG disease H01810
Category: Nervous system disease; Musculoskeletal disease

The congenital myopathies are a group of genetic muscle disorders characterised clinically by hypotonia and weakness, usually from birth, and a static or slowly progressive clinical course. Congenital myopathies are mainly defined by the predominant histopathological features which include nemaline rods, central cores, multiple minicores, central nuclei, and selective hypotrophy of type 1 fibres. Based on these features, individual congenital myopathies such as nemaline myopathy, central core disease, multi-minicore disease, centronuclear myopathy, and congenital fiber type disproportion were reported. Over the past decade there have been major advances in defining the genetic basis of the majority of congenital myopathy subtypes. However the relationship between each congenital myopathy, defined on histological grounds, and the genetic cause is complex. Many of the congenital myopathies are due to mutations in more than one gene, and mutations in the same gene can cause different muscle pathologies.

Genes:
- (CMYO1A/1B) RYR1 (ryanodine receptor 1)
- (CMYO2A/2B/2C) ACTA1 (actin alpha 1, skeletal muscle)
- (CMYO3) SELENON (selenoprotein N)
- (CMYO4) TPM3 (tropomyosin 3)
- (CMYO5) TTN (titin)
- (CMYO6) MYH2 (myosin heavy chain 2)
- (CMYO7) MYH7 (myosin heavy chain 7)
- (CMYO8) ACTN2 (actinin alpha 2)
- (CMYO9A/9B) FXR1 (FMR1 autosomal homolog 1)
- (CMYO10A/10B) MEGF10 (multiple EGF like domains 10)
- (CMYO11) HACD1 (3-hydroxyacyl-CoA dehydratase 1)
- (CMYO12) CNTN1 (contactin 1)
- (CMYO13) STAC3 (SH3 and cysteine rich domain 3)
- (CMYO14) MYL1 (myosin light chain 1)
- (CMYO15) TNNC2 (troponin C2, fast skeletal type)
- (CMYO16) MYBPC1 (myosin binding protein C1)
- (CMYO17) MYOD1 (myogenic differentiation 1)
- (CMYO18) CACNA1S (calcium voltage-gated channel subunit alpha1 S)
- (CMYO19) PAX7 (paired box 7)
- (CMYO20) RYR3 (ryanodine receptor 3)
- (CMYO21) DNAJB4 (DnaJ heat shock protein family (Hsp40) member B4)
- (CMYO22A/22B) SCN4A (sodium voltage-gated channel alpha subunit 4)
- (CMYO23) TPM2 (tropomyosin 2)
- (CMYO24) MYPN (myopalladin)
- (CMYO25) JPH1 (junctophilin 1)
- (CMYO26) TUBA4A (tubulin alpha 4a)
- (CMND) SPTBN4 (spectrin beta, non-erythrocytic 4)

Pathways:
- Calcium signaling pathway (hsa04020)
- Cytoskeleton in muscle cells (hsa04820)

Networks:
- Calcium signaling (nt06528)
- Efferocytosis (nt06535)
- Cytoskeleton in muscle cells (nt06539)
- Cytoskeleton in neurons (nt06541)

Subgroups:
- Nemaline myopathy
- Central core disease
- Centronuclear myopathy
- Congenital fiber type disproportion
- Multi-minicore disease
- Early-onset myopathy, areflexia, respiratory distress, and dysphagia
- Native American myopathy
- Inclusion body myopathy 3
- Scapuloperoneal myopathy, MYH7-related
- Myosin storage myopathy
- Congenital myopathy with neuropathy and deafness (CMND)

Classification:
- Human diseases in ICD-11 classification > 08 Diseases of the nervous system > Diseases of neuromuscular junction or muscle > Primary disorders of muscles > 8C72  Congenital myopathies
- Pathway-based classification of diseases > Signal transduction > nt06528  Calcium signaling
- Pathway-based classification of diseases > Cellular process > nt06535  Efferocytosis
- Pathway-based classification of diseases > Cellular process > nt06539  Cytoskeleton in muscle cells
- Pathway-based classification of diseases > Cellular process > nt06541  Cytoskeleton in neurons

Cross-references:
- ICD-11: 8C72
- MeSH: D020914
- OMIM: 117000 255320 161800 620265 620278 602771 255310 609284 611705 605637 608358 255160 618654 618822 618823 614399 620249 619967 612540 255995 618414 620161 618524 618975 620246 618578 620310 620326 620351 620369 609285 617336 620964 621225 617519

References:
- North KN et al. Approach to the diagnosis of congenital myopathies. Neuromuscul Disord 24:97-116 (2014) doi:10.1016/j.nmd.2013.11.003
- Maggi L et al. Congenital myopathies--clinical features and frequency of individual subtypes diagnosed over a 5-year period in the United Kingdom. Neuromuscul Disord 23:195-205 (2013) doi:10.1016/j.nmd.2013.01.004
- Zhang Y et al. A mutation in the human ryanodine receptor gene associated with central core disease. Nat Genet 5:46-50 (1993) PMID:8220422 [CMYO1A]
- Ferreiro A et al. A recessive form of central core disease, transiently presenting as multi-minicore disease, is associated with a homozygous mutation in the ryanodine  receptor type 1 gene. Ann Neurol 51:750-9 (2002) PMID:12112081 [CMYO1B]
- Nowak KJ et al. Mutations in the skeletal muscle alpha-actin gene in patients with actin myopathy and nemaline myopathy. Nat Genet 23:208-12 (1999) PMID:10508519 [CMYO2A/2B/2C]
- Moghadaszadeh B et al. Mutations in SEPN1 cause congenital muscular dystrophy with spinal rigidity and restrictive respiratory syndrome. Nat Genet 29:17-8 (2001) PMID:11528383 [CMYO3]
- Laing NG et al. A mutation in the alpha tropomyosin gene TPM3 associated with autosomal dominant nemaline myopathy. Nat Genet 9:75-9 (1995) PMID:7704029 [CMYO4]
- Carmignac V et al. C-terminal titin deletions cause a novel early-onset myopathy with fatal cardiomyopathy. Ann Neurol 61:340-51 (2007) PMID:17444505 [CMYO5]
- Martinsson T et al. Autosomal dominant myopathy: missense mutation (Glu-706 --> Lys) in the myosin heavy chain IIa gene. Proc Natl Acad Sci U S A 97:14614-9 (2000) PMID:11114175 [CMYO6]
- Tajsharghi H et al. Myosin storage myopathy associated with a heterozygous missense mutation in MYH7. Ann Neurol 54:494-500 (2003) PMID:14520662 [CMYO7]
- Lornage X et al. ACTN2 mutations cause "Multiple structured Core Disease" (MsCD). Acta Neuropathol 137:501-519 (2019) PMID:30701273 [CMYO8]
- Estan MC et al. Recessive mutations in muscle-specific isoforms of FXR1 cause congenital multi-minicore myopathy. Nat Commun 10:797 (2019) PMID:30770808 [CMYO9A/9B]
- Logan CV et al. Mutations in MEGF10, a regulator of satellite cell myogenesis, cause early onset myopathy, areflexia, respiratory distress and dysphagia (EMARDD). Nat Genet 43:1189-92 (2011) PMID:22101682 [CMYO10A]
- Boyden SE et al. Mutations in the satellite cell gene MEGF10 cause a recessive congenital myopathy with minicores. Neurogenetics 13:115-24 (2012) PMID:22371254 [CMYO10B]
- Muhammad E et al. Congenital myopathy is caused by mutation of HACD1. Hum Mol Genet 22:5229-36 (2013) PMID:23933735 [CMYO11]
- Compton AG et al. Mutations in contactin-1, a neural adhesion and neuromuscular junction protein, cause a familial form of lethal congenital myopathy. Am J Hum Genet 83:714-24 (2008) PMID:19026398 [CMYO12]
- Grzybowski M et al. Novel STAC3 Mutations in the First Non-Amerindian Patient with Native American Myopathy. Neuropediatrics 48:451-455 (2017) PMID:28411587 [CMYO13]
- Ravenscroft G et al. Bi-allelic mutations in MYL1 cause a severe congenital myopathy. Hum Mol Genet 27:4263-4272 (2018) PMID:30215711 [CMYO14]
- van de Locht M et al. Pathogenic variants in TNNC2 cause congenital myopathy due to an impaired force response to calcium. J Clin Invest 131:145700 (2021) PMID:33755597 [CMYO15]
- Shashi V et al. Heterozygous variants in MYBPC1 are associated with an expanded neuromuscular phenotype beyond arthrogryposis. Hum Mutat 40:1115-1126 (2019) PMID:31264822 [CMYO16]
- Watson CM et al. Deficiency of the myogenic factor MyoD causes a perinatally lethal fetal akinesia. J Med Genet 53:264-9 (2016) PMID:26733463 [CMYO17]
- Schartner V et al. Dihydropyridine receptor (DHPR, CACNA1S) congenital myopathy. Acta Neuropathol 133:517-533 (2017) PMID:28012042 [CMYO18]
- Feichtinger RG et al. Biallelic variants in the transcription factor PAX7 are a new genetic cause of myopathy. Genet Med 21:2521-2531 (2019) PMID:31092906 [CMYO19]
- Nilipour Y et al. Ryanodine receptor type 3 (RYR3) as a novel gene associated with a myopathy with nemaline bodies. Eur J Neurol 25:841-847 (2018) PMID:29498452 [CMYO20]
- Weihl CC et al. Loss of function variants in DNAJB4 cause a myopathy with early respiratory failure. Acta Neuropathol 145:127-143 (2023) PMID:36264506 [CMYO21]
- Zaharieva IT et al. Loss-of-function mutations in SCN4A cause severe foetal hypokinesia or 'classical' congenital myopathy. Brain 139:674-91 (2016) PMID:26700687 [CMYO22A/22B]
- Donner K et al. Mutations in the beta-tropomyosin (TPM2) gene--a rare cause of nemaline myopathy. Neuromuscul Disord 12:151-8 (2002) PMID:11738357 [CMYO23]
- Miyatake S et al. Biallelic Mutations in MYPN, Encoding Myopalladin, Are Associated with Childhood-Onset, Slowly Progressive Nemaline Myopathy. Am J Hum Genet 100:169-178 (2017) PMID:28017374 [CMYO24]
- Johari M et al. Loss-of-function variants in JPH1 cause congenital myopathy with prominent facial and ocular involvement. J Med Genet 61:992-998 (2024) PMID:39209426 [CMYO25]
- Wan Y et al. Novel TUBA4A variant causes congenital myopathy with focal myofibrillar disorganisation. J Med Genet 61:626-632 (2024) PMID:38413182 [CMYO26]
- Wang CC et al. betaIV Spectrinopathies Cause Profound Intellectual Disability, Congenital Hypotonia, and Motor Axonal Neuropathy. Am J Hum Genet 102:1158-1168 (2018) PMID:29861105 [CMND]
